Ftmt (MGI:MGI:1914884)
Organism: Mus musculus
Type: Gene Ontology causal activity model

Annotated activities:
- Ftmt has ferroxidase activity [author statement supported by traceable reference: PMID 11323407]
- Ftmt has iron ion binding [author statement supported by traceable reference: PMID 11323407]
- Ftmt acts causally upstream of or within intracellular iron ion homeostasis [author statement supported by traceable reference: PMID 11323407]
Other statements:
- Ftmt (located in mitochondrion (part of brain)) [high throughput direct assay: PMID 14651853]
- Ftmt (located in mitochondrion (part of liver)) [high throughput direct assay: PMID 14651853]
- Ftmt (located in mitochondrion (part of metanephros)) [high throughput direct assay: PMID 14651853]
- Ftmt (located in mitochondrion) [author statement supported by traceable reference: PMID 11323407]